Pathway figure: GADD45 modulated signaling pathways
Paper: Growth arrest and DNA damage-inducible 45: a new player on inflammatory diseases. Yanmei Ma, et al. Front Immunol. 2025;16(NA). PMC11903704, F2
Possible Homo sapiens genes, matched automatically to the figure's text: TRBV20OR9-2, TRA, TRB, TRD, TRG, GADD45A, IRF6, ZAP70, MAP2K7, AKT1, AKT2, AKT3, MAP3K4, PIK3CA, PIK3CB, PIK3CD, PIK3CG, PIK3R3, PIK3R4, PIK3R5, PIK3R6, PIK3R1, PIK3R2, CRK, MAPK14, MAPK1, AIMP2, GRAP2, AHSA1, POLDIP2, MAPK11, MAPK12, MAPK13, MAPK8, MAPK9, MAPK10

Caption: GADD45 modulated signaling pathways. GADD45 proteins mediate activation of the classical p38 MAPK pathways. GADD45α inhibits the TCR-mediated alternative p38 activation pathway. Stressor or inflammation cytokines induced GADD45α positively modulated PI3K/Akt signaling pathway. GADD45α and GADD45γ promote the JNK MAPK signal pathway, while GADD45β negatively modulates the activation of the JNK signal pathway by downregulating the activity of MKK7
